MNXR174554: Mg2+-ATPase

Reaction: H(+) (MNXM1) [side 1] + 18:0-t16:1-PG (MNXM32544) [side 2] + ADP (MNXM40333) [side 1] + phosphate (MNXM9) [side 1] = 18:0-t16:1-PG (MNXM32544) [side 1] + ATP (MNXM3) [side 1] + H2O (WATER) [side 1]
Mass and charge balanced. Transport between compartments.
EC numbers: 3.6.3.1 (Transferred entry: 7.6.2.1)

The same reaction in each source database:
- ModelSEED rxn18227 (Mg2+-ATPase; 3.6.3.1-RXN.ce.metaexp.CPD-8263_CPD-8263; ATP phosphohydrolase (phospholipid-flipping); aminophospholipid-transporting ATPase; flippase; phospholipid-translocating ATPase): H2O [inside] + ATP [inside] + 1-18:0-2-trans-16:1-phosphatidylglycerol [inside] = ADP [inside] + Phosphate [inside] + H+ [inside] + 1-18:0-2-trans-16:1-phosphatidylglycerol [outside]
